LPAR2: pathway-derived functional interactions
Reactome functional interaction network. Organism: Homo sapiens.

- LPAR2 acts on [activation, same complex, shared input] GNA11, GNA14, GNA15, GNAQ.
- LPAR2 acts on [activation] CXCL8, EGFR, FOS, GAB1, JUN, LYN, NFKB1, NFKBIA, PIK3CB, PIK3R1, PLCB3, PLD2, PTK2, PTK2B, RELA, RHOA, TRIP6.
- LPAR2 is acted on by [catalysis, shared input] CYSLTR1, CYSLTR2.
- LPAR2 is functionally linked, without direction, to [same complex, shared input] GNAI1, GNAI2, GNAI3, GNAT3, GNB1, GNG2, NHERF2.
- LPAR2 is functionally linked, without direction, to [same reaction] PRKCD, SRC.
- LPAR2 is inhibited by (-) [inhibition] GPSM1, GPSM3.